L-proline biosynthesis in Streptococcus pneumoniae serotype 4 (strain ATCC BAA-334 / TIGR4)

Class: Amino-acid biosynthesis

Sub-pathway: L-glutamate 5-semialdehyde from L-glutamate
Step 1 of 2: Glutamate 5-kinase, gene proB (SP_0931), UniProt Q97R95, EC 2.7.2.11
  L-glutamate + ATP = L-glutamyl 5-phosphate + ADP [RHEA:14877]
  Location: Cytoplasm
  Function: Catalyzes the transfer of a phosphate group to glutamate to form L-glutamate 5-phosphate.
  Evidence for the pathway: by sequence model
Step 2 of 2: Gamma-glutamyl phosphate reductase, gene proA (SP_0932), UniProt Q97R94, EC 1.2.1.41
  L-glutamate 5-semialdehyde + phosphate + NADP(+) = L-glutamyl 5-phosphate + NADPH + H(+) [RHEA:19541]
  Location: Cytoplasm
  Function: Catalyzes the NADPH-dependent reduction of L-glutamate 5-phosphate into L-glutamate 5-semialdehyde and phosphate. The product spontaneously undergoes cyclization to form 1-pyrroline-5-carboxylate.
  Evidence for the pathway: by sequence model
